Relations of Homo sapiens ZNF142 in Comparative Toxicogenomics Database, through Pathway Commons
This database curates links between chemicals and genes. Its gene-to-gene pairs are inferred by rule, often only because both genes are linked to the same chemical, so the cited papers may not show a direct effect.

ZNF142 has its state changed by AQP7 [PMID 11972053, 32406909]; AQP9 [PMID 11972053, 19341753, 32406909]; AS3MT [PMID 28537708, 32406909]; CTSL [PMID 23968587, 32406909]; GSTO1 [PMID 16930657, 32406909]; PNP [PMID 12928150, 19248796, 32406909]; SLCO1B1 [PMID 16479312, 32406909].
ZNF142 is affected by 17beta-estradiol [PMID 23019147, 31614463]; 2-methylcholine [PMID 21179406]; AM-251 [PMID 16500647]; CGP 52608 [PMID 28238834]; aflatoxin B1 [PMID 27153756]; aristolochic acid A [PMID 33212167]; arsenite(3-) [PMID 32406909]; atrazine [PMID 22378314]; cadmium atom [PMID 35301059]; caffeine [PMID 35688186]; cisplatin [PMID 27594783]; dicrotophos [PMID 28302478]; doxorubicin [PMID 29803840]; sodium arsenite [PMID 34032870]; valproic acid [PMID 25979313].
ZNF142 is in a complex with G3BP1; RORA.